Phosphoenolpyruvate Carboxykinase Deficiency 1 (PEPCK1) (SMP0000560, PW000536)

Organism: Homo sapiens
Category: Metabolite Pathway / Disease

Description
Phosphoenolpyruvate Carboxykinase Deficiency 1 (PEPCK1), also called Phosphoenolpyruvate carboxykinase-1 (PCK1) deficiency, Phosphopyruvate carboxylase deficiency, Phosphoenolpyruvate carboxylase deficiency, Phosphoenolpyruvate carboxykinase deficiency, or PEP carboxykinase deficiency, is a rare inborn error of metabolism (IEM) and an autosomal recessive disorder of gluconeogenesis caused by a deficient PEPCK1 enzyme. PEPCK1 catalyzes the conversion of amino acids into sugars, mainly glucose, which is important in preventing hypoglycemia. This disorder is characterized by a large accumulation of lactic acid in the blood. Symptoms of the disorder include hepatomegaly, failure to thrive and liver failure, depending on the severity of the case. Treatment including heavy carbohydrates and fasting is very effective. It is estimated that Phosphoenolpyruvate Carboxykinase Deficiency 1 has only affected 10 individuals around the world according to medical literature.

Steps
1. Transport: Phosphate [Endoplasmic Reticulum] => Phosphate [Cytosol]
2. Transport: Malic acid [Mitochondrial Matrix] + Oxoglutaric acid [Mitochondrial Intermembrane Space] => Malic acid [Mitochondrial Intermembrane Space] + Oxoglutaric acid [Mitochondrial Matrix]; transporter: Mitochondrial 2-oxoglutarate/malate carrier protein (SLC25A11)
3. NAD [Mitochondrion] + Malic acid [Mitochondrion] <=> Oxalacetic acid [Cytosol] + Hydrogen Ion [Cytosol] + NADH [Cytosol]; enzyme: Malate dehydrogenase, mitochondrial (MDH2) in Cytosol; EC 1.1.1.37
4. Oxalacetic acid + Guanosine triphosphate <=> Guanosine diphosphate + Carbon dioxide + Phosphoenolpyruvic acid; enzyme: Phosphoenolpyruvate carboxykinase, cytosolic [GTP] (PCK1); EC 4.1.1.32; in Cytosol
5. Transport: Phosphoenolpyruvic acid [Cytosol] => Phosphoenolpyruvic acid [Mitochondrial Matrix]
6. α-D-Glucose <=> β-D-Glucose; enzyme: Aldose 1-epimerase (GALM); EC 5.1.3.3; in Cytosol
7. Adenosine triphosphate + β-D-Glucose => Adenosine diphosphate + β-D-Glucose 6-phosphate; enzyme: Hexokinase-2 (HK2); EC 2.7.1.1; in Cytosol
8. β-D-Glucose 6-phosphate <=> Fructose 6-phosphate; enzyme: Glucose-6-phosphate isomerase (GPI); EC 5.3.1.9; in Cytosol
9. Fructose 6-phosphate <=> Glucose 6-phosphate; enzyme: Glucose-6-phosphate isomerase (GPI); EC 5.3.1.9; in Cytosol
10. Transport: Glucose 6-phosphate [Cytosol] => Glucose 6-phosphate [Endoplasmic Reticulum]; transporter: Glucose-6-phosphate translocase (SLC37A4)
11. Glucose 6-phosphate + Water <=> Phosphate + D-Glucose; enzyme: Glucose-6-phosphatase (G6PC1); EC 3.1.3.9; in Cytosol
12. Transport: D-Glucose [Cytosol] => D-Glucose; transporter: Solute carrier family 2, facilitated glucose transporter member 2 (SLC2A2)
13. Glucose 1-phosphate + Water => Phosphate + D-Glucose; enzyme: Glucose-6-phosphatase (G6PC1); EC 3.1.3.9; in Cytosol
14. Fructose 1,6-bisphosphate + Water => Phosphate + Fructose 6-phosphate; enzyme: Fructose-1,6-bisphosphatase 1 (FBP1); EC 3.1.3.11; in Cytosol
15. Fructose 1,6-bisphosphate <=> Dihydroxyacetone phosphate + D-Glyceraldehyde 3-phosphate; enzyme: Fructose-bisphosphate aldolase A (ALDOA); EC 4.1.2.13; in Cytosol
16. NAD + Phosphoric acid + D-Glyceraldehyde 3-phosphate <=> NADH + Glyceric acid 1,3-biphosphate; enzyme: Glyceraldehyde-3-phosphate dehydrogenase (GAPDH); in Cytosol
17. Glyceric acid 1,3-biphosphate <=> 2,3-Diphosphoglyceric acid; enzyme: Bisphosphoglycerate mutase (BPGM); in Cytosol
18. 2,3-Diphosphoglyceric acid + Water <=> Phosphate + 3-Phosphoglyceric acid; enzyme: Phosphoglycerate mutase 1 (PGAM1); in Cytosol
19. 3-Phosphoglyceric acid <=> 2-Phospho-D-glyceric acid; enzyme: Phosphoglycerate mutase 2 (PGAM2); in Cytosol
20. 2-Phospho-D-glyceric acid <=> Phosphoenolpyruvic acid + Water; enzyme: Alpha-enolase (ENO1); EC 4.2.1.11; in Cytosol
21. Adenosine triphosphate + 3-Phosphoglyceric acid => Adenosine diphosphate + Glyceric acid 1,3-biphosphate; enzyme: Pantothenate kinase 1 (PANK1); EC 2.7.1.33; in Cytosol
22. 2,3-Diphosphoglyceric acid + Water <=> Phosphate + 3-Phosphoglyceric acid; enzyme: Bisphosphoglycerate mutase (BPGM); in Cytosol
23. Dihydroxyacetone phosphate <=> D-Glyceraldehyde 3-phosphate; enzyme: Triosephosphate isomerase (TPI1); EC 5.3.1.1; in Cytosol
24. Glucose 1-phosphate <=> Glucose 6-phosphate; enzyme: Phosphoglucomutase-1 (PGM1); EC 5.4.2.2; in Cytosol
25. NAD + L-Lactic acid <=> Pyruvic acid + Hydrogen Ion + NADH; enzyme: L-lactate dehydrogenase A chain (LDHA); EC 1.1.1.27; in Cytosol
26. Transport: Pyruvic acid [Cytosol] => Pyruvic acid [Mitochondrial Matrix]; transporter: Mitochondrial pyruvate carrier 1 (MPC1)
27. Adenosine triphosphate + Hydrogen carbonate + Pyruvic acid => Adenosine diphosphate + Phosphate + Oxalacetic acid; enzyme: Pyruvate carboxylase, mitochondrial (PC); EC 6.4.1.1; in Mitochondrion
28. Adenosine triphosphate + α-D-Glucose => Glucose 6-phosphate + Adenosine diphosphate; enzyme: Hexokinase-2 (HK2); EC 2.7.1.1; in Cytosol

Linked pathways
Thiamine Metabolism (SMP0000076) via D-Glyceraldehyde 3-phosphate, Phosphoenolpyruvic acid; Pentose Phosphate Pathway (SMP0000031) via D-Glucose, D-Glyceraldehyde 3-phosphate; Glycerolipid Metabolism (SMP0000039) via D-Glyceraldehyde 3-phosphate, 3-Phosphoglyceric acid; Galactose Metabolism (SMP0000043) via D-Glucose, D-Glyceraldehyde 3-phosphate; Alanine Metabolism (SMP0000055) via Pyruvic acid; Starch and Sucrose Metabolism (SMP0000058) via Glucose 1-phosphate; Aspartate Metabolism (SMP0000067) via Pyruvic acid; Fructose and Mannose Degradation (SMP0000064) via D-Glyceraldehyde 3-phosphate, Fructose 6-phosphate; Pyruvate Metabolism (SMP0000060) via Pyruvic acid; Phenylalanine and Tyrosine Metabolism (SMP0000008) via Phosphoenolpyruvic acid; Tyrosine Metabolism (SMP0000006) via Pyruvic acid; Nucleotide Sugars Metabolism (SMP0000010) via Glucose 1-phosphate; Propanoate Metabolism (SMP0000016) via L-Lactic acid; Pantothenate and CoA Biosynthesis (SMP0000027) via Pyruvic acid

Proteins
Mitochondrial pyruvate carrier 1 (MPC1, Q9Y5U8); Phosphoglycerate mutase 2 (PGAM2, P15259); Phosphoglycerate mutase 1 (PGAM1, P18669); Bisphosphoglycerate mutase (BPGM, P07738); Glucose-6-phosphatase (G6PC1, P35575); Pyruvate carboxylase, mitochondrial (PC, P11498); Hexokinase-2 (HK2, P52789); Fructose-1,6-bisphosphatase 1 (FBP1, P09467); Glucose-6-phosphate isomerase (GPI, P06744); Glucose-6-phosphate translocase (SLC37A4, O43826); Glyceraldehyde-3-phosphate dehydrogenase (GAPDH, P04406); Aldose 1-epimerase (GALM, Q96C23); Phosphoenolpyruvate carboxykinase, cytosolic [GTP] (PCK1, P35558); Pantothenate kinase 1 (PANK1, Q8TE04); Solute carrier family 2, facilitated glucose transporter member 2 (SLC2A2, P11168); Triosephosphate isomerase (TPI1, P60174); Fructose-bisphosphate aldolase A (ALDOA, P04075); Malate dehydrogenase, mitochondrial (MDH2, P40926); L-lactate dehydrogenase A chain (LDHA, P00338); Alpha-enolase (ENO1, P06733); Phosphoglucomutase-1 (PGM1, P36871); Mitochondrial 2-oxoglutarate/malate carrier protein (SLC25A11, Q02978)

Metabolites
2,3-Diphosphoglyceric acid; 2-Phospho-D-glyceric acid; 3-Phosphoglyceric acid; Adenosine diphosphate; Adenosine triphosphate; Carbon dioxide; D-Glucose; D-Glyceraldehyde 3-phosphate; Dihydroxyacetone phosphate; Fructose 1,6-bisphosphate; Fructose 6-phosphate; Glucose 1-phosphate; Glucose 6-phosphate; Glyceric acid 1,3-biphosphate; Guanosine diphosphate; Guanosine triphosphate; Hydrogen Ion; Hydrogen carbonate; L-Lactic acid; Malic acid; NAD; NADH; Oxalacetic acid; Oxoglutaric acid; Phosphate; Phosphoenolpyruvic acid; Phosphoric acid; Pyruvic acid; Water; α-D-Glucose; β-D-Glucose; β-D-Glucose 6-phosphate

References
PMID 3089795, PMID 12754525, PMID 17403374, PMID 15744310, PMID 17609368, PMID 17347648, PMID 18036349, PMID 16679291, PMID 17646210, PMID 30589893, PMID 3399500, PMID 14702039